Organism: Homo sapiens

Regulation collected from pathway and interaction resources:
- Signalling regulators without a cited paper, each inhibits [this complex]: PKN1, PKN2 [KEGG-MEDICUS]

Intercellular roles and location: intracellular

Target: MEFV+PYCARD
Identifier: complex of O15553_Q9ULZ3